Fuentealb2016 - Genome-scale metabolic reconstruction (iPF215) of Piscirickettsia salmonis LF-89 (BioModels MODEL1610250000): 2-agua
Organism: Piscirickettsia salmonis
1 reaction.

1. agua (rxn21_c0)
   55.5556 H2O (cpd00001_c0_c) -> H2O(g)  (cytoplasm)